COL26A1 (EMI domain containing 2)
Signalling relations curated in SPIKE. Organism: Homo sapiens.

- Interacts with: TBP (IP) [PMID 16713569]